trans-aconitate decarboxylase
EC 4.1.1.113
Class: Lyases > Carbon-carbon lyases > Carboxy-lyases
Systematic name: trans-aconitate carboxy-lyase (itaconate-forming)
Also called: TAD1 (gene name)

Reaction
trans-aconitate = itaconate + CO2

Reactions in KEGG
trans-Aconitate <=> Itaconate + CO2 (R11749)

Substrates
trans-aconitate

Products
itaconate; CO2

Pathways
C5-Branched dibasic acid metabolism (map00660)
Metabolic pathways (map01100)

Comment
The enzyme, characterized from the smut fungus Ustilago maydis, is involved in an alternative pathway for the biosynthesis of itaconate. cf. EC 4.1.1.6, cis-aconitate decarboxylase.

Orthologs
trans-aconitate decarboxylase (TAD1, K22004)

History
EC 4.1.1.113 created 2018

References
Geiser E et al. Ustilago maydis produces itaconic acid via the unusual intermediate trans-aconitate. Microb Biotechnol 9:116-26 (2016) PMID:26639528
